S100A7L2
Organism: Homo sapiens
Identifier: Q5SY68
Protein name: Protein S100-A7-like 2

Regulation collected from pathway and interaction resources:
- Binding partners, no direction known: S100A7 [HuRI, IntAct; PMID 32296183]; S100A7A [HuRI, IntAct; PMID 32296183]

Intercellular roles and location: ecm, intracellular, ligand, secreted